EC 1.1.1.40: malate dehydrogenase (oxaloacetate-decarboxylating) (NADP(+))

Reaction catalysed:
- (S)-malate + NADP(+) = pyruvate + CO2 + NADPH
- oxaloacetate + H(+) = pyruvate + CO2
Other names: malic enzyme; NADP-malic enzyme; pyruvic-malic carboxylase
Comments:
- The enzyme catalyzes the oxidative decarboxylation of (S)-malate in the presence of NADP(+) and divalent metal ions, and decarboxylation of oxaloacetate, cf. EC 1.1.1.38 and EC 1.1.1.39.
Class: Oxidoreductases (EC 1.-.-.-) > Acting on the CH-OH group of donors (EC 1.1.-.-) > With NAD(+) or NADP(+) as acceptor (EC 1.1.1.-)
Rhea reactions: oxaloacetate + H(+) = pyruvate + CO2 (RHEA:15641); (S)-malate + NADP(+) = pyruvate + CO2 + NADPH (RHEA:18253)
Cofactors recorded on its proteins: Mg(2+) (31), Mn(2+) (31)
Pathways recorded on its proteins:
- Photosynthesis; C4 acid pathway (4)
- Photosynthesis; C3 acid pathway (2)

Swiss-Prot proteins (32 in 27 organisms):
- Anas platyrhynchos (Mallard) (Anas boschas): ME1 (P28227)
- Arabidopsis thaliana (Mouse-ear cress): NADP-ME1 (O82191), NADP-ME2 (Q9LYG3), NADP-ME3 (Q9XGZ0), NADP-ME4 (Q9CA83)
- Bacillus subtilis (strain 168): ytsJ (O34962)
- Columba livia (Rock dove): ME1 (P40927)
- Dictyostelium discoideum (Social amoeba): malA (Q6TU48)
- Escherichia coli (strain K12): maeB (P76558)
- Flaveria pringlei: MODA (P36444)
- Flaveria trinervia (Clustered yellowtops) (Oedera trinervia): MOD1 (P22178)
- Gallus gallus (Chicken): ME1 (Q92060)
- Haemophilus influenzae (strain ATCC 51907 / DSM 11121 / KW20 / Rd): maeB (P43837)
- Halomonas elongata (strain ATCC 33173 / DSM 2581 / NBRC 15536 / NCIMB 2198 / 1H9): maeB (E1V8J1)
- Homo sapiens (Human): ME3 (Q16798), ME1 (P48163)
- Mesembryanthemum crystallinum (Common ice plant) (Cryophytum crystallinum): MOD1 (P37223)
- Mus musculus (Mouse): Me3 (Q8BMF3), Me1 (P06801)
- Neocallimastix frontalis (Rumen fungus): P78715
- Oryza sativa subsp. japonica (Rice): ME6 (P43279)
- Phaseolus vulgaris (Kidney bean) (French bean): ME1 (P12628)
- Populus euphratica (Euphrates poplar): P84539
- Populus trichocarpa (Western balsam poplar) (Populus balsamifera subsp. trichocarpa): P34105
- Rattus norvegicus (Rat): Me1 (P13697)
- Rhizobium meliloti (strain 1021) (Ensifer meliloti) (Sinorhizobium meliloti): tme (O30808)
- Rickettsia prowazekii (strain Madrid E): RP373 (Q9ZDF6)
- Salmonella typhimurium (strain LT2 / SGSC1412 / ATCC 700720): maeB (Q9ZFV8)
- Solanum lycopersicum (Tomato) (Lycopersicon esculentum): P37222
- Sus scrofa (Pig): ME1 (Q29558)
- Vitis vinifera (Grape): P51615
- Zea mays (Maize): MOD1 (P16243)
